MNXR121398: reaction in the MetaNetX namespace

Reaction: ergothioneine (thione form) + Acceptor + H2O = 2-sulfenohercynine + a reduced two electron carrier
Not balanced or not checked.

The same reaction in each source database:
- MetaCyc RXN-18089: 2-(hydroxysulfanyl)hercynine + a reduced two electron carrier => ergothioneine + an oxidized electron carrier + H2O
- ModelSEED rxn43232: Donor-H2 + 2-(hydroxysulfanyl)hercynine = H2O + Ergothioneine + Acceptor
